MNXR117953: protein N-terminal methyltransferase

Reaction: 3 S-adenosyl-L-homocysteine + 3 H(+) + an N terminal N,N,N-trimethyl-(A/S)PK-[protein] = 3 S-adenosyl-L-methionine + an N-terminal-(A/S/P)PK-[protein]
Mass and charge balanced.
Compounds:
- S-adenosyl-L-homocysteine (MNXM1102167; chebi:57856), C14H20N6O5S, charge 0, SMILES NC1=NC=NC2=C1N=CN2[C@@H]1O[C@H](CSCC[C@H]([NH3+])C(=O)[O-])[C@@H](O)[C@H]1O
- H(+) (MNXM1; mnx:PROTON), H, charge 1, SMILES [H+]
- an N terminal N,N,N-trimethyl-(A/S)PK-[protein] (MNXM97451; metacycM:NNN-trimethyl-terminal-XPK), C17H32N4O3*2, charge 2, SMILES [*]C[C@@H](C(=O)N1CCC[C@H]1C(=O)N[C@@H](CCCC[NH3+])C([*])=O)[N+](C)(C)C
- S-adenosyl-L-methionine (MNXM1363767; chebi:59789), C15H23N6O5S, charge 1, SMILES C[S+](CC[C@H]([NH3+])C(=O)[O-])C[C@H]1O[C@@H](N2C=NC3=C2N=CN=C3N)[C@H](O)[C@@H]1O
- an N-terminal-(A/S/P)PK-[protein] (MNXM729205; metacycM:N-terminal-APS-PK-protein), C14H26N4O3*2, charge 2, SMILES [*]C[C@H]([NH3+])C(=O)N1CCC[C@H]1C(=O)N[C@@H](CCCC[NH3+])C([*])=O
EC numbers: 2.1.1.244 (protein N-terminal methyltransferase)

The same reaction in each source database:
- MetaCyc RXN-13225: 3 S-adenosyl-L-methionine + an N-terminal-(A/S)PK-[protein] => 3 S-adenosyl-L-homocysteine + an N terminal N,N,N-trimethyl-(A/S)PK-[protein] + 3 H+
